Organism: Homo sapiens
Source: TCDB, family

Members (2):
1. TMEM9, TMEM9B

Category: Cytokine Expression and Secretion Mediator and V-type ATPase regulator, TMEM9 (TMEM9)